MSA2 regulon
Saccharomyces cerevisiae S288c, YEASTRACT+

Systematic name: YKR077W
Product: Msa2p
Targets: 4 genes: 1 with DNA binding evidence, 3 with expression evidence, 0 with both
Sign: positive means that the factor raises the gene's expression

ChIP (direct evidence; van der Felden 2014, PMID 24732795). Strain S288c. Condition: SC medium. Genes bound (1):
MSB2

Microarray analysis - wt vs TF mutant (indirect evidence; van der Felden 2014, PMID 24732795). Strain S288c. Condition: SC medium. Genes positively regulated (2):
FMP45, HSP12

GFP - wt vs TF mutant (indirect evidence; van der Felden 2014, PMID 24732795). Strain S288c. Condition: SC medium. Genes positively regulated (1):
FLO11
